beta-alanine:2-oxoglutarate aminotransferase
KEGG reaction R00908

Equation
beta-Alanine + 2-Oxoglutarate <=> 3-Oxopropanoate + L-Glutamate

Compounds
L-Glutamate (C00025, C5H9NO4)
2-Oxoglutarate (C00026, C5H6O5)
beta-Alanine (C00099, C3H7NO2)
3-Oxopropanoate (C00222, C3H4O3)

Substrate-product pairs
L-Glutamate / 2-Oxoglutarate (RC00006)
beta-Alanine / 3-Oxopropanoate (RC00062)

Pathways
beta-Alanine metabolism (map00410)
Propanoate metabolism (map00640)
Metabolic pathways (map01100)

Enzymes
beta-alanine---2-oxoglutarate transaminase (EC 2.6.1.120)
4-aminobutyrate---2-oxoglutarate transaminase (EC 2.6.1.19)
taurine---2-oxoglutarate transaminase (EC 2.6.1.55)

Orthologs
4-aminobutyrate aminotransferase (puuE, K00823): E. coli puuE
4-aminobutyrate aminotransferase / (S)-3-amino-2-methylpropionate transaminase / 5-aminovalerate transaminase (gabT, K07250): E. coli gabT
4-aminobutyrate aminotransferase / (S)-3-amino-2-methylpropionate transaminase (ABAT, K13524): human ABAT; budding yeast UGA1
taurine---2-oxoglutarate transaminase (toa, K15372)
beta-alanine---2-oxoglutarate transaminase (pydD, K25571)

Cross-references
RHEA: 30702
